Mechanism by Which HSW Targets the AMPK/SREBP-2/PCSK9/LDLR Axis to Regulate Cholesterol Homeostasis
Polygoni Multiflori Radix Improves Dyslipidemia by Regulating Hepatocyte Lipid Metabolism Mediated via the AMPK/SREBP-2/PCSK9/LDLR Signaling Pathway. Tongye Wang, et al. Metabolites. 2026 Apr;16(4). PMC13117113, F1

Schematic Diagram of the Mechanism by Which HSW Targets the AMPK/SREBP-2/PCSK9/LDLR Axis to Regulate Cholesterol Homeostasis. In the dyslipidemia model, HSW activates AMPK, inhibits the SREBP-2/PCSK9 pathway, and reduces the degradation of LDLR, thereby enhancing the uptake of LDL-C by hepatocytes and improving dyslipidemia

Automatic matches of the figure's words to Homo sapiens gene names (unchecked): PCSK9, LDLR, SREBF2
Automatic matches of the figure's words to Mus musculus gene names (unchecked): Pcsk9, Ldlr, Srebf2
